Curated chemical-gene interactions, Comparative Toxicogenomics Database
Organism: Mus musculus

Interactions in context:
- CYP2F2 protein results in increased abundance of the compound (PMID 24320693)
- [CYP2F2 protein results in increased metabolism of Styrene] which results in increased abundance of the compound (PMID 24320693)

Compound: 4-vinylphenol (MeSH C030626)
